# Pioglitazone hydrochloride and glimepiride tablets (JP18)
KEGG drug D09848
Also called: Pioglitazone and glimepiride; Duetact; Sonias (TN)

Properties
- Component: (Pioglitazone hydrochloride | Pioglitazone), Glimepiride

Efficacy
- Antidiabetic

Diseases
- Type 2 diabetes mellitus

Metabolism
- Enzyme: CYP2C8, CYP2C9

Interactions
- Drug interaction

Class
- Antidiabetic agent
- DG02044  Hypoglycemic agent
- Metabolizing enzyme substrate
- DG02918  CYP2C8 substrate
- DG01642  CYP2C9 substrate

Classification
- Anatomical Therapeutic Chemical (ATC) classification > A ALIMENTARY TRACT AND METABOLISM > A10 DRUGS USED IN DIABETES > A10B BLOOD GLUCOSE LOWERING DRUGS, EXCL. INSULINS > A10BD Combinations of oral blood glucose lowering drugs > A10BD06 Glimepiride and pioglitazone
- USP drug classification > Blood Glucose Regulators > Antidiabetic Combinations > Glimepiride/ Pioglitazone Hydrochloride
- Therapeutic category of drugs in Japan > 3  Agents affecting metabolism > 39  Other agents affecting metabolism > 396  Antidiabetic agents > 3969  Others
- Drug groups > Antidiabetic agent > DG02044  Hypoglycemic agent
- Drug groups > Metabolizing enzyme substrate > DG02918  CYP2C8 substrate
- Drug groups > Metabolizing enzyme substrate > DG01642  CYP2C9 substrate
- Drug classes > Antidiabetic agent > DG02044  Hypoglycemic agent
- Drugs listed in the Japanese Pharmacopoeia > Chemicals
- New drug approvals in Europe [br08329.html] > European public assessment reports (EPAR) authorised medicine
- Drug metabolizing enzymes and transporters [br08309.html] > Drug metabolizing enzymes

Comment
- Pioglitazone is primarily metabolized by CYP2C8.
- Glimepiride is primarily metabolized by CYP2C9.
- Therapeutic category: 3969
- ATC code: A10BD06
- Product: D09848<JP/US>

Cross-references
- PubChem: 124490587
